Automatic matches of the figure's words to Homo sapiens gene names (unchecked): PLG, ACE, MT-CO2

Caption: Schematic illustration of Bradykinin/NO pathway involved in SARS-CoV-2 infection (COX2: Cyclooxygenase2; EDHF: Endothelium-Derived Hyper-polarizing Factor; NO: Nitric Oxide; NOS: Nitric Oxide Synthase; NSAID: Non-Steroid Anti-Inflammatory Drug; PGI2: Prostaglandin I2).
Paper: Methylene blue may have a role in the treatment of COVID-19. Seyyed Mohammad Ghahestani, et al. Med Hypotheses. 2020 Nov;144:110163-110163. PMC7409924, F1
Pathway figure: Methylene blue may have a role in the treatment of COVID-19
